Candidate Homo sapiens genes, from OCR of the figure and alias matching: KEAP1, NDUFA13, MAF

Caption: Schematic representation of Nrf2 pathway in different liver diseases. ARE, antioxidant response elements.
Paper: Changes in Glutathione Content in Liver Diseases: An Update. Mariapia Vairetti, et al. Antioxidants (Basel). 2021 Mar;10(3):364. PMC7997318, Figure 6
Pathway figure: Nrf2 pathway in different liver diseases
